Curated chemical-gene interactions, Comparative Toxicogenomics Database
Organism: Rattus norvegicus

The compound results in increased expression of protein:
- Epo, Hif1a, Slc2a1 (PMID 31850806)
- Cdkn1a, Vegfa (PMID 16227210)
- Fshb, Lhb (PMID 29842870)

The compound results in increased activity of protein:
- Cat, G6pd, Ldhc (PMID 29842870)
- Nqo1 (PMID 15302093)

The compound results in decreased activity of protein:
- Cyp2e1 (PMID 15302093)
- Mpo (PMID 29842870)

The compound results in increased expression of mRNA:
- Hmox1, Nfe2l2 (PMID 36593721)

The compound results in increased stability of protein:
- Hif1a (PMID 16227210)

Interactions in context:
- the compound inhibits the reaction [Cadmium Chloride results in increased activity of ACHE protein] (PMID 32392679)
- the compound inhibits the reaction [bisphenol A results in decreased expression of ASS1 mRNA] (PMID 37105472)
- the compound inhibits the reaction [Cadmium Chloride results in increased expression of BAX mRNA] (PMID 32392679)
- the compound inhibits the reaction [Isoproterenol results in increased expression of BAX protein] (PMID 36593721)
- the compound inhibits the reaction [Cadmium Chloride results in decreased expression of BCL2 mRNA] (PMID 32392679)
- the compound inhibits the reaction [Cadmium Chloride results in decreased expression of BCL2 protein] (PMID 32392679)
- the compound inhibits the reaction [Isoproterenol results in decreased expression of BCL2 protein] (PMID 36593721)
- the compound inhibits the reaction [Rotenone results in decreased expression of BCL2 protein] (PMID 18082360)
- the compound inhibits the reaction [Cadmium Chloride results in decreased expression of BDNF protein] (PMID 32392679)
- the compound inhibits the reaction [Cadmium Chloride results in increased activity of CASP3 protein] (PMID 32392679)
- the compound inhibits the reaction [Cadmium Chloride results in increased expression of CASP3 mRNA] (PMID 32392679)
- the compound inhibits the reaction [furan results in increased activity of CASP3 protein] (PMID 32758512)
- the compound inhibits the reaction [Isoproterenol results in increased activity of CASP3 protein] (PMID 36593721)
- the compound inhibits the reaction [Rotenone results in increased activity of CASP3 protein] (PMID 18082360)
- the compound inhibits the reaction [furan results in increased activity of CASP9 protein] (PMID 32758512)
- the compound inhibits the reaction [Cadmium Chloride results in decreased activity of CAT protein] (PMID 32392679)
- the compound inhibits the reaction [Cadmium Chloride results in decreased expression of CAT mRNA] (PMID 32392679)
- the compound inhibits the reaction [furan results in decreased activity of CAT protein] (PMID 32758512)
- the compound inhibits the reaction [Isoproterenol results in decreased activity of CAT protein] (PMID 36593721)
- the compound inhibits the reaction [Isoproterenol results in increased expression of CKMB protein] (PMID 36593721)
- COMT protein results in increased methylation of the compound (PMID 11160877)
- the compound inhibits the reaction [bisphenol A results in decreased expression of CYP11A1 mRNA] (PMID 37105472)
- the compound inhibits the reaction [bisphenol A results in decreased expression of CYP11A1 protein] (PMID 37105472)
- the compound inhibits the reaction [bisphenol A results in decreased expression of CYP17A1 mRNA] (PMID 37105472)
- the compound inhibits the reaction [bisphenol A results in decreased expression of CYP19A1 mRNA] (PMID 37105472)
- the compound inhibits the reaction [Methylcholanthrene results in increased activity of CYP1A1 protein] (PMID 15302093)
- the compound inhibits the reaction [Methylcholanthrene results in increased activity of CYP1A2 protein] (PMID 15302093)
- [the compound co-treated with Methylcholanthrene] results in decreased activity of CYP2E1 protein (PMID 15302093)
- the compound inhibits the reaction [bisphenol A results in increased expression of CYP2E1 mRNA] (PMID 37105472)
- the compound inhibits the reaction [bisphenol A results in decreased expression of CYP7B1 mRNA] (PMID 37105472)
- the compound inhibits the reaction [bisphenol A results in increased expression of DKK2 mRNA] (PMID 37105472)
- the compound inhibits the reaction [bisphenol A results in increased expression of EFNA2 mRNA] (PMID 37105472)
- the compound inhibits the reaction [methylmercuric chloride results in decreased expression of EPO protein] (PMID 31850806)
- the compound inhibits the reaction [Methylmercury Compounds results in decreased expression of EPO protein] (PMID 32461003)
- the compound inhibits the reaction [bisphenol A binds to ESR1 protein] (PMID 37105472)
- the compound inhibits the reaction [bisphenol A binds to ESR2 protein] (PMID 37105472)
- the compound inhibits the reaction [furan results in decreased expression of FSHB protein] (PMID 32758512)
- the compound inhibits the reaction [furan results in decreased activity of G6PD protein] (PMID 32758512)
- the compound inhibits the reaction [Cadmium Chloride results in decreased expression of GPX1 mRNA] (PMID 32392679)
- the compound inhibits the reaction [Cadmium Chloride results in decreased expression of GSR mRNA] (PMID 32392679)
- the compound inhibits the reaction [Isoproterenol results in decreased activity of GSR protein] (PMID 36593721)
- the compound inhibits the reaction [methylmercuric chloride results in decreased expression of HIF1A protein] (PMID 31850806)
- the compound inhibits the reaction [Methylmercury Compounds results in decreased expression of HIF1A protein] (PMID 32461003)
- the compound inhibits the reaction [Isoproterenol results in decreased expression of HMOX1 mRNA] (PMID 36593721)
- the compound inhibits the reaction [bisphenol A results in decreased expression of HSD17B11 mRNA] (PMID 37105472)
- the compound inhibits the reaction [bisphenol A results in decreased expression of HSD17B3 mRNA] (PMID 37105472)
- the compound inhibits the reaction [bisphenol A results in decreased expression of HSD3B1 mRNA] (PMID 37105472)
- the compound inhibits the reaction [bisphenol A results in decreased expression of HSD3B2 mRNA] (PMID 37105472)
- the compound inhibits the reaction [furan results in decreased expression of IL10 protein] (PMID 32758512)
- the compound inhibits the reaction [Cadmium Chloride results in increased expression of IL1B mRNA] (PMID 32392679)
- the compound inhibits the reaction [Cadmium Chloride results in increased expression of IL1B protein] (PMID 32392679)
- the compound inhibits the reaction [furan results in increased expression of IL1B protein] (PMID 32758512)
- the compound inhibits the reaction [Isoproterenol results in increased expression of IL1B protein] (PMID 36593721)
- the compound inhibits the reaction [furan results in decreased expression of LHB protein] (PMID 32758512)
- the compound inhibits the reaction [furan results in increased activity of MPO protein] (PMID 32758512)
- [the compound co-treated with Cadmium Chloride] results in increased expression of NFE2L2 mRNA (PMID 32392679)
- the compound inhibits the reaction [Isoproterenol results in decreased expression of NFE2L2 mRNA] (PMID 36593721)
- the compound inhibits the reaction [Cadmium Chloride results in increased expression of NOS2 mRNA] (PMID 32392679)
- [the compound co-treated with Methylcholanthrene] results in increased activity of NQO1 protein (PMID 15302093)
- the compound inhibits the reaction [bisphenol A results in increased expression of OXTR mRNA] (PMID 37105472)
- the compound inhibits the reaction [bisphenol A results in increased expression of PITX1 mRNA] (PMID 37105472)
- the compound inhibits the reaction [furan results in decreased expression of PRL protein] (PMID 32758512)
- the compound inhibits the reaction [Isoproterenol results in increased expression of RELA protein] (PMID 36593721)
- the compound inhibits the reaction [bisphenol A results in decreased expression of SCARB1 mRNA] (PMID 37105472)
- the compound inhibits the reaction [methylmercuric chloride results in decreased expression of SLC2A1 protein] (PMID 31850806)
- the compound inhibits the reaction [Methylmercury Compounds results in decreased expression of SLC2A1 protein] (PMID 32461003)
- the compound inhibits the reaction [Cadmium Chloride results in decreased expression of SOD2 mRNA] (PMID 32392679)
- the compound inhibits the reaction [bisphenol A results in decreased expression of STAR mRNA] (PMID 37105472)
- the compound inhibits the reaction [bisphenol A results in decreased expression of STAR protein] (PMID 37105472)
- the compound inhibits the reaction [bisphenol A results in increased expression of STMN2 mRNA] (PMID 37105472)
- the compound inhibits the reaction [Isoproterenol results in increased expression of TGFB1 protein] (PMID 36593721)
- the compound inhibits the reaction [Cadmium Chloride results in increased expression of TNF mRNA] (PMID 32392679)
- the compound inhibits the reaction [Cadmium Chloride results in increased expression of TNF protein] (PMID 32392679)
- the compound inhibits the reaction [furan results in increased expression of TNF protein] (PMID 32758512)
- the compound inhibits the reaction [Isoproterenol results in increased expression of TNF protein] (PMID 36593721)
- the compound inhibits the reaction [bisphenol A results in increased expression of UGT2A3 mRNA] (PMID 37105472)
- the compound inhibits the reaction [bisphenol A results in increased expression of ULBP1 mRNA] (PMID 37105472)
- the compound inhibits the reaction [methylmercuric chloride results in decreased expression of VEGFA protein] (PMID 31850806)
- the compound inhibits the reaction [Methylmercury Compounds results in decreased expression of VEGFA protein] (PMID 32461003)

Effects on cell and tissue processes:
- the compound inhibits the reaction [furan results in decreased acid phosphatase activity], in Testis (PMID 32758512)
- the compound results in increased acid phosphatase activity, in Testis (PMID 29842870)
- the compound inhibits the reaction [furan results in decreased alkaline phosphatase activity], in Testis (PMID 32758512)
- the compound results in increased alkaline phosphatase activity, in Testis (PMID 29842870)
- the compound inhibits the reaction [Cadmium Chloride results in increased apoptotic chromosome condensation], in Cerebral Cortex (PMID 32392679)
- the compound results in decreased apoptotic process, in Heart (PMID 24355328)
- the compound inhibits the reaction [furan results in decreased cellular metabolic process], in Epididymis, Spermatozoa (PMID 32758512)
- the compound inhibits the reaction [methylmercuric chloride results in decreased cellular metabolic process], in Astrocytes, Cells, Cultured (PMID 31850806)
- the compound inhibits the reaction [Methylmercury Compounds results in decreased cellular metabolic process], in PC12 Cells (PMID 32461003)
- the compound inhibits the reaction [Methylmercury Compounds results in decreased cellular metabolic process], in Hepatocytes, Cell Line (PMID 32461003)
- the compound inhibits the reaction [Isoproterenol results in increased collagen fibril organization], in Myocardium (PMID 36593721)
- the compound inhibits the reaction [[Cadmium Chloride results in increased detection of oxidative stress] which results in increased abundance of Malondialdehyde], in Cerebral Cortex (PMID 32392679)
- the compound inhibits the reaction [[Cadmium Chloride results in increased detection of oxidative stress] which results in increased abundance of Nitric Oxide], in Cerebral Cortex (PMID 32392679)
- the compound inhibits the reaction [[Isoproterenol results in increased detection of oxidative stress] which results in increased abundance of Nitric Oxide], in Heart (PMID 36593721)
- the compound results in increased glutathione biosynthetic process, in Epididymis (PMID 29842870)
- the compound results in increased glutathione biosynthetic process, in Testis (PMID 29842870)
- the compound inhibits the reaction [[Cadmium Chloride affects glutathione metabolic process] which results in decreased abundance of Glutathione], in Cerebral Cortex (PMID 32392679)
- the compound inhibits the reaction [[furan affects glutathione metabolic process] which results in decreased abundance of Glutathione], in Testis (PMID 32758512)
- the compound inhibits the reaction [[furan affects glutathione metabolic process] which results in decreased abundance of Glutathione], in Hypothalamus (PMID 32758512)
- the compound inhibits the reaction [[furan affects glutathione metabolic process] which results in decreased abundance of Glutathione], in Epididymis (PMID 32758512)
- the compound inhibits the reaction [[Isoproterenol affects glutathione metabolic process] which results in decreased abundance of Glutathione], in Heart (PMID 36593721)
- the compound inhibits the reaction [Cadmium Chloride results in decreased glutathione peroxidase activity], in Cerebral Cortex (PMID 32392679)
- the compound inhibits the reaction [furan results in decreased glutathione peroxidase activity], in Testis (PMID 32758512)
- the compound inhibits the reaction [furan results in decreased glutathione peroxidase activity], in Hypothalamus (PMID 32758512)
- the compound inhibits the reaction [furan results in decreased glutathione peroxidase activity], in Epididymis (PMID 32758512)
- the compound inhibits the reaction [Isoproterenol results in decreased glutathione peroxidase activity], in Heart (PMID 36593721)
- the compound results in increased glutathione peroxidase activity, in Hypothalamus (PMID 29842870)
- the compound results in increased glutathione peroxidase activity, in Testis (PMID 29842870)
- the compound results in increased glutathione peroxidase activity, in Cerebral Cortex (PMID 32392679)
- the compound inhibits the reaction [furan results in decreased glutathione transferase activity], in Testis (PMID 32758512)
- the compound inhibits the reaction [furan results in decreased glutathione transferase activity], in Hypothalamus (PMID 32758512)
- the compound inhibits the reaction [furan results in decreased glutathione transferase activity], in Epididymis (PMID 32758512)
- the compound results in increased glutathione transferase activity, in Testis (PMID 29842870)
- the compound results in increased glutathione transferase activity, in Epididymis (PMID 29842870)
- the compound results in decreased hydrogen peroxide biosynthetic process, in Testis (PMID 29842870)
- the compound results in decreased hydrogen peroxide biosynthetic process, in Epididymis (PMID 29842870)
- the compound inhibits the reaction [furan results in decreased lactate dehydrogenase activity], in Testis (PMID 32758512)
- the compound inhibits the reaction [Isoproterenol results in increased leukocyte migration involved in inflammatory response], in Myocardium (PMID 36593721)
- the compound inhibits the reaction [[furan affects lipid catabolic process] which results in increased abundance of Malondialdehyde], in Testis (PMID 32758512)
- the compound inhibits the reaction [[furan affects lipid catabolic process] which results in increased abundance of Malondialdehyde], in Hypothalamus (PMID 32758512)
- the compound inhibits the reaction [[furan affects lipid catabolic process] which results in increased abundance of Malondialdehyde], in Epididymis (PMID 32758512)
- the compound results in decreased lipid catabolic process, in Epididymis (PMID 29842870)
- the compound results in decreased lipid catabolic process, in Testis (PMID 29842870)
- the compound results in decreased lipid catabolic process, in Hypothalamus (PMID 29842870)
- the compound inhibits the reaction [[Isoproterenol results in increased lipid oxidation] which results in increased abundance of Malondialdehyde], in Heart (PMID 36593721)
- the compound inhibits the reaction [bisphenol A results in decreased mitotic S phase], in Testis, Leydig Cells, Cell Line, Tumor (PMID 37105472)
- the compound inhibits the reaction [bisphenol A results in increased negative regulation of cell cycle G1/S phase transition], in Testis, Leydig Cells, Cell Line, Tumor (PMID 37105472)
- the compound results in decreased nitric oxide biosynthetic process, in Hypothalamus (PMID 29842870)
- the compound results in decreased nitric oxide biosynthetic process, in Testis (PMID 29842870)
- the compound results in decreased nitric oxide biosynthetic process, in Epididymis (PMID 29842870)
- the compound inhibits the reaction [[furan affects nitric oxide metabolic process] which results in increased abundance of Nitric Oxide], in Hypothalamus (PMID 32758512)
- the compound inhibits the reaction [[furan affects nitric oxide metabolic process] which results in increased abundance of Nitric Oxide], in Testis (PMID 32758512)
- the compound inhibits the reaction [[furan affects nitric oxide metabolic process] which results in increased abundance of Nitric Oxide], in Epididymis (PMID 32758512)
- the compound inhibits the reaction [bisphenol A results in increased positive regulation of apoptotic process], in Testis, Leydig Cells, Cell Line, Tumor (PMID 37105472)
- the compound inhibits the reaction [bisphenol A results in increased positive regulation of reactive oxygen species biosynthetic process], in Testis, Leydig Cells, Cell Line, Tumor (PMID 37105472)
- the compound inhibits the reaction [furan results in decreased spermatogenesis], in Epididymis (PMID 32758512)
- the compound inhibits the reaction [furan results in decreased spermatogenesis], in Testis (PMID 32758512)
- the compound inhibits the reaction [bisphenol A results in decreased sperm motility], in Testis, Spermatozoa (PMID 37105472)
- the compound inhibits the reaction [furan results in decreased sperm motility], in Epididymis (PMID 32758512)
- the compound inhibits the reaction [Cadmium Chloride results in decreased superoxide dismutase activity], in Cerebral Cortex (PMID 32392679)
- the compound inhibits the reaction [furan results in decreased superoxide dismutase activity], in Testis (PMID 32758512)
- the compound inhibits the reaction [furan results in decreased superoxide dismutase activity], in Hypothalamus (PMID 32758512)
- the compound inhibits the reaction [Isoproterenol results in decreased superoxide dismutase activity], in Heart (PMID 36593721)
- the compound results in increased superoxide dismutase activity, in Hypothalamus (PMID 29842870)
- the compound results in increased superoxide dismutase activity, in Heart (PMID 36593721)
- the compound inhibits the reaction [[furan affects testosterone biosynthetic process] which results in decreased abundance of Testosterone], in Serum (PMID 32758512)
- the compound results in increased testosterone biosynthetic process, in Serum (PMID 29842870)
- the compound results in increased testosterone biosynthetic process, in Testis (PMID 29842870)
- the compound inhibits the reaction [furan results in increased vacuole organization], in Seminiferous Tubules (PMID 32758512)

Compound: protocatechuic acid (MeSH C009091)
